Curated chemical-gene interactions, Comparative Toxicogenomics Database
Organism: Homo sapiens

The compound results in increased expression of protein:
- FABP4 (PMID 28934090)

The compound metabolite binds to protein:
- PPARG (PMID 25314719)

The compound metabolite results in increased activity of protein:
- PPARG (PMID 26172262)

The compound results in increased activity of protein:
- PPARG (PMID 26172262)

The compound results in increased expression of mRNA:
- PPARG (PMID 25062436)

Interactions in context:
- [1-Methyl-3-isobutylxanthine co-treated with INS protein co-treated with the compound] results in increased expression of CEBPA mRNA (PMID 28437481)
- [1-Methyl-3-isobutylxanthine co-treated with INS protein co-treated with the compound] results in increased expression of FABP4 mRNA (PMID 28437481)
- [1-Methyl-3-isobutylxanthine co-treated with INS protein co-treated with the compound] results in increased expression of FABP4 protein (PMID 28437481)
- [1-Methyl-3-isobutylxanthine co-treated with INS protein co-treated with the compound] results in increased expression of LPL mRNA (PMID 28437481)
- [1-Methyl-3-isobutylxanthine co-treated with INS protein co-treated with the compound] results in increased expression of LPL protein (PMID 28437481)
- [1-Methyl-3-isobutylxanthine co-treated with INS protein co-treated with the compound] results in increased expression of PLIN1 mRNA (PMID 28437481)
- [1-Methyl-3-isobutylxanthine co-treated with INS protein co-treated with the compound] results in increased expression of PLIN1 protein (PMID 28437481)
- [1-Methyl-3-isobutylxanthine co-treated with INS protein co-treated with the compound] results in increased expression of PPARG mRNA (PMID 28437481)
- the compound binds to and results in increased activity of PPARG protein (PMID 25062436)

Effects on cell and tissue processes:
- [1-Methyl-3-isobutylxanthine co-treated with INS protein co-treated with the compound] results in increased fat cell differentiation, in 3T3-L1 Cells (PMID 28437481)
- [[1-Methyl-3-isobutylxanthine co-treated with INS protein co-treated with the compound] results in increased fat cell differentiation] which results in increased lipid droplet formation, in 3T3-L1 Cells (PMID 28437481)
- [1-Methyl-3-isobutylxanthine co-treated with INS protein co-treated with the compound] results in increased lipid droplet formation, in 3T3-L1 Cells (PMID 28437481)
- the compound results in increased lipid droplet formation, in Adipocytes (PMID 28934090)
- the compound results in increased positive regulation of adipose tissue development, in Adipocytes (PMID 28934090)
- the compound results in increased positive regulation of lipid storage, in Adipocytes (PMID 28934090)

Compound: Firemaster 550 (MeSH C000591741)
